Pathway figure: Simplified GA biosynthetic pathway in plants
Paper: Evolutionary rate patterns of the Gibberellin pathway genes. Yan-hua Yang, et al. BMC Evol Biol. 2009;9:206-206. PMC2794029, F1

Caption: Simplified GA biosynthetic pathway in plants. The shaded metabolites have been demonstrated to function as bioactive hormones.
